Organism: Thermus thermophilus (strain ATCC 27634 / DSM 579 / HB8)

Sub-pathway: chorismate from D-erythrose 4-phosphate and phosphoenolpyruvate
Step 3 of 7: 3-dehydroquinate dehydratase, gene aroQ (TTHA1354), UniProt Q5SIL5, EC 4.2.1.10
  3-dehydroquinate = 3-dehydroshikimate + H2O [RHEA:21096]
  Evidence for the pathway: by sequence model
Step 4 of 7: Shikimate dehydrogenase (NADP(+)), gene aroE (TTHA1050), UniProt Q5SJF8, EC 1.1.1.25
  shikimate + NADP(+) = 3-dehydroshikimate + NADPH + H(+) [RHEA:17737]
  Function: Involved in the biosynthesis of the chorismate, which leads to the biosynthesis of aromatic amino acids. Catalyzes the reversible NADPH linked reduction of 3-dehydroshikimate (DHSA) to yield shikimate (SA).
  Evidence for the pathway: by sequence model
Step 5 of 7: Shikimate kinase, gene aroK (TTHA1385), UniProt Q5SII4, EC 2.7.1.71
  shikimate + ATP = 3-phosphoshikimate + ADP + H(+) [RHEA:13121]
  Cofactors: Mg(2+)
  Location: Cytoplasm
  Evidence for the pathway: by sequence model
Step 6 of 7: 3-phosphoshikimate 1-carboxyvinyltransferase, gene aroA (TTHA0457), UniProt Q5SL36, EC 2.5.1.19
  3-phosphoshikimate + phosphoenolpyruvate => 5-O-(1-carboxyvinyl)-3-phosphoshikimate + phosphate [RHEA:21256]
  Location: Cytoplasm
  Function: Catalyzes the transfer of the enolpyruvyl moiety of phosphoenolpyruvate (PEP) to the 5-hydroxyl of shikimate-3-phosphate (S3P) to produce enolpyruvyl shikimate-3-phosphate and inorganic phosphate.
  Evidence for the pathway: by sequence model
Step 7 of 7: Chorismate synthase, gene aroC (TTHA1384), UniProt Q5SII5, EC 4.2.3.5
  5-O-(1-carboxyvinyl)-3-phosphoshikimate = chorismate + phosphate [RHEA:21020]
  Cofactors: FMNH2
  Function: Catalyzes the anti-1,4-elimination of the C-3 phosphate and the C-6 proR hydrogen from 5-enolpyruvylshikimate-3-phosphate (EPSP) to yield chorismate, which is the branch point compound that serves as the starting substrate for the three terminal pathways of aromatic amino acid biosynthesis. This reaction introduces a second double bond into the aromatic ring system.
  Evidence for the pathway: by sequence model

Pathway: chorismate biosynthesis (metabolic intermediate biosynthesis) in Thermus thermophilus (strain ATCC 27634 / DSM 579 / HB8).
